Organism: Homo sapiens (Human)

Member: Cytochrome P450 4F11, gene CYP4F11, UniProt Q9HBI6, EC 1.14.14.1, 1.14.14.79, 1.14.14.80, 1.14.14.78
  an organic molecule + reduced [NADPH--hemoprotein reductase] + O2 => an alcohol + oxidized [NADPH--hemoprotein reductase] + H2O + H(+) [RHEA:17149] PMID:15364545, PMID:18065749, PMID:19932081, PMID:24138531, PMID:37373382
  an omega-methyl-long-chain fatty acid + reduced [NADPH--hemoprotein reductase] + O2 => an omega-hydroxy-long-chain fatty acid + oxidized [NADPH--hemoprotein reductase] + H2O + H(+) [RHEA:56748] PMID:15364545, PMID:19932081, PMID:37373382
  dodecanoate + reduced [NADPH--hemoprotein reductase] + O2 => 12-hydroxydodecanoate + oxidized [NADPH--hemoprotein reductase] + H2O + H(+) [RHEA:38947] PMID:18065749
  hexadecanoate + reduced [NADPH--hemoprotein reductase] + O2 => 16-hydroxyhexadecanoate + oxidized [NADPH--hemoprotein reductase] + H2O + H(+) [RHEA:40199] PMID:19932081, PMID:37373382
  (9Z)-octadecenoate + reduced [NADPH--hemoprotein reductase] + O2 => 18-hydroxy-(9Z)-octadecenoate + oxidized [NADPH--hemoprotein reductase] + H2O + H(+) [RHEA:41728] PMID:19932081
  (5Z,8Z,11Z,14Z)-eicosatetraenoate + reduced [NADPH--hemoprotein reductase] + O2 => 20-hydroxy-(5Z,8Z,11Z,14Z)-eicosatetraenoate + oxidized [NADPH--hemoprotein reductase] + H2O + H(+) [RHEA:39755] PMID:15364545, PMID:37373382
  (4Z,7Z,10Z,13Z,16Z,19Z)-docosahexaenoate + reduced [NADPH--hemoprotein reductase] + O2 => 22-hydroxy-(4Z,7Z,10Z,13Z,16Z,19Z)-docosahexaenoate + oxidized [NADPH--hemoprotein reductase] + H2O + H(+) [RHEA:40155] PMID:19932081
  8-hydroxy-(5Z,9E,11Z,14Z)-eicosatetraenoate + reduced [NADPH--hemoprotein reductase] + O2 => 8,20-dihydroxy-(5Z,9E,11Z,14Z)-eicosatetraenoate + oxidized [NADPH--hemoprotein reductase] + H2O + H(+) [RHEA:48660] PMID:15364545
  3-hydroxyhexadecanoate + reduced [NADPH--hemoprotein reductase] + O2 => 3,16-dihydroxyhexadecanoate + oxidized [NADPH--hemoprotein reductase] + H2O + H(+) [RHEA:39731] PMID:18065749, PMID:19932081
  3-hydroxyoctadecanoate + reduced [NADPH--hemoprotein reductase] + O2 => 3,18-dihydroxyoctadecanoate + oxidized [NADPH--hemoprotein reductase] + H2O + H(+) [RHEA:39735] PMID:18065749
  phylloquinone + reduced [NADPH--hemoprotein reductase] + O2 => omega-hydroxyphylloquinone + oxidized [NADPH--hemoprotein reductase] + H2O + H(+) [RHEA:41516] PMID:24138531
  menaquinone-4 + reduced [NADPH--hemoprotein reductase] + O2 => omega-hydroxymenaquinone-4 + oxidized [NADPH--hemoprotein reductase] + H2O + H(+) [RHEA:41520] PMID:24138531
  2-hexyl-5-pentylresorcinol + reduced [NADPH--hemoprotein reductase] + O2 = 2-hexyl-5-(5-hydroxypentyl)resorcinol + oxidized [NADPH--hemoprotein reductase] + H2O + H(+) [RHEA:76895] PMID:36565673
  2-hexyl-5-heptylresorcinol + reduced [NADPH--hemoprotein reductase] + O2 = 2-hexyl-5-(7-hydroxyheptyl)resorcinol + oxidized [NADPH--hemoprotein reductase] + H2O + H(+) [RHEA:76963] PMID:36565673
  12-hydroxy-(5Z,8Z,10E,14Z)-eicosatetraenoate + reduced [NADPH--hemoprotein reductase] + O2 => 12,20-dihydroxy-(5Z,8Z,10E,14Z)-eicosatetraenoate + oxidized [NADPH--hemoprotein reductase] + H2O + H(+) [RHEA:48664] PMID:37373382
  15-hydroxy-(5Z,8Z,11Z,13E)-eicosatetraenoate + reduced [NADPH--hemoprotein reductase] + O2 = 15,20-dihydroxy-(5Z,8Z,11Z,13E)-eicosatetraenoate + oxidized [NADPH--hemoprotein reductase] + H2O + H(+) [RHEA:78611] PMID:37373382
  Cofactors: heme
  Regulation: Inhibition of the long-chain fatty acid omega-monooxygenase activity by 4-hydroxynonenal (4-HNE) conjugation.
  Location: Endoplasmic reticulum membrane; Single-pass membrane protein. Microsome membrane; Single-pass membrane protein
  Function: A cytochrome P450 monooxygenase involved in the metabolism of various endogenous substrates, including fatty acids and their oxygenated derivatives (oxylipins) (PubMed:15364545, PubMed:18065749, PubMed:24138531, PubMed:37373382). Mechanistically, uses molecular oxygen inserting one oxygen atom into a substrate, and reducing the second into a water molecule, with two electrons provided by NADPH via cytochrome P450 reductase (CPR; NADPH-ferrihemoprotein reductase) (PubMed:15364545, PubMed:18065749, PubMed:24138531, PubMed:37373382). Catalyzes with high efficiency the oxidation of the terminal carbon (omega-oxidation) of 3-hydroxy fatty acids, such as 3-hydroxyhexadecanoic and 3-hydroxyoctadecanoic acids, likely participating in the biosynthesis of long-chain 3-hydroxydicarboxylic acids (PubMed:18065749, PubMed:19932081). Omega-hydroxylates and inactivates phylloquinone (vitamin K1), and menaquinone-4 (MK-4, a form of vitamin K2), both acting as cofactors in blood coagulation (PubMed:24138531). Metabolizes with low efficiciency fatty acids, including (5Z,8Z,11Z,14Z)-eicosatetraenoic acid (arachidonate) and its oxygenated metabolite 8-hydroxyeicosatetraenoic acid (8-HETE) (PubMed:15364545, PubMed:19932081). Catalyzes N- and O-demethylation of drugs such as erythromycin, benzphetamine, ethylmorphine, chlorpromazine, imipramine and verapamil (PubMed:15364545). Catalyzes the oxidation of dialkylresorcinol 2 (PubMed:36565673).
  Evidence for the pathway: experimental (PMID:15364545)

Pathway: Xenobiotic degradation in Homo sapiens (Human).
